PEX26
Organism: Homo sapiens
Identifier: Q7Z412
Protein name: Peroxisome assembly protein 26

Regulation collected from pathway and interaction resources:
1. Binding partners, no direction known: PEX1 [HINT, SPIKE; PMID 12717447, 16257970, 17145710]; PEX19 [HINT, HuRI, IntAct; PMID 20531392, 30366024, 32296183]; SUFU [HPRD, InnateDB, SPIKE; PMID 16189514]

Intercellular roles and location: intracellular, transmembrane